Pathway: hemicellulose degradation
Organism: Cellvibrio japonicus (strain Ueda107) (Pseudomonas fluorescens subsp. cellulosa)

Class: Glycan metabolism

Member: Endo-1,4-beta-xylanase B, gene xynB (CJA_3280), UniProt P23030, EC 3.2.1.8
  Endohydrolysis of (1->4)-beta-D-xylosidic linkages in xylans.
  Function: Xylanase B contributes to hydrolyze hemicellulose, the major component of plant cell-walls.
Member: Alpha-L-arabinofuranosidase C, gene xynC (CJA_3281), UniProt P23031, EC 3.2.1.55
  Hydrolysis of terminal non-reducing alpha-L-arabinofuranoside residues in alpha-L-arabinosides.
  Location: Secreted
  Function: Xylanase C contributes to hydrolyze hemicellulose, the major component of plant cell-walls.
